Signed pathway graph from Reactome. Organism: Homo sapiens.

- Arf1-GDP activates or gives rise to (+) GDP; Arf1-GTP
- GTP activates or gives rise to (+) GDP; Arf1-GTP
- GBF1 activates or gives rise to (+) Arf1-GTP
- Vamp2:SNAP23:Syn4 Secretory granule docking and fusion complex activates or gives rise to (+) UniProt:P63027 VAMP2
- Vamp7:SNAP23:Syn4 Plasma membrane vesicle docking and fusion complex activates or gives rise to (+) SNAP23
- Vamp8:SNAP23:Syn4 Secretory granule docking and fusion complex activates or gives rise to (+) SNAP23
- UniProt:P63027 VAMP2 activates or gives rise to (+) STX4; SNAP23
- VAMP7 activates or gives rise to (+) VAMP7; STX4; SNAP23
- SNAP23 activates or gives rise to (+) UniProt:P63027 VAMP2; VAMP7; VAMP8; STX4; SNAP23
- STX4 activates or gives rise to (+) UniProt:P63027 VAMP2; VAMP7; VAMP8; STX4; SNAP23
- VAMP8 activates or gives rise to (+) VAMP8; STX4; SNAP23

Genes (6): GBF1, SNAP23, STX4, VAMP2, VAMP7, VAMP8

Pathway: Clathrin derived vesicle budding